RBL1 (RB transcriptional corepressor like 1)
Homo sapiens, TRRUST v2

Content: regulatory links found by sentence-based text mining and checked by hand

Repressed targets (4):
- H2AC8 (H2A clustered histone 8): PMID 8628255
- BRCA1 (BRCA1 DNA repair associated): PMID 17106239
- CCNA2 (cyclin A2): PMID 8642699
- TFDP1 (transcription factor Dp-1): PMID 8223441

Targets, direction not stated (1):
- MYC (MYC proto-oncogene, bHLH transcription factor): PMID 17132729, 9797456
